One subsystem of OptFlux repository model iCM925, a genome-scale metabolic model of an organism that the file does not name: 2 reactions and 4 genes.

- 2ins + gln-L -> 2kgtmt + scyins in the cytoplasm. 2INST, encoded by Cbei_4882 or Cbei_4711.
- atp + glc-D -> adp + g6p + h in the cytoplasm. Hexokinase (D-glucose:ATP) (EC 2.7.1.1, 2.7.1.2), encoded by Cbei_4567 or Cbei_4895.

Subsystem: Streptomycin biosynthesis